Causal activity model. Organism: Danio rerio.

1. activity of ltb4r2a [mutant phenotype: PMID 38097183]
   is causally upstream of or within positive regulation of macrophage migration [mutant phenotype: PMID 38097183]

Gene products: ltb4r2a

Model: Positive regulation of macrophage migration enabled by ltb4r2a Drer